Text mining of the figure suggests these Homo sapiens genes: NOD2, MTOR, IL1B, TNF

Caption: Mechanisms of in vitro Bacillus Calmette-Guérin (BCG) training. Naive monocytes are stimulated with BCG, then rested for several days. Phagosomal digestion of BCG causes the release of muramyl dipeptide (MDP), as well as a metabolic shift towards glycolysis through the Protein kinase B (AKT)/mammalian target of rapamycin (mTOR) pathway. MDP binds nucleotide-binding oligomerization domain-containing protein 2 (NOD2) to induce epigenetic histone alterations, which are interconnected with the metabolic changes. Epigenetic modifications result in increased access to the promoter regions of genes related to inflammatory pathways, such as cytokine and pattern recognition receptors (PRRs). Trained monocytes express higher levels of PRRs and produce increased levels of cytokines following stimulation with heterologous pathogens or pathogen-associated molecular patterns (PAMPs).
Paper: Lessons from Bacillus Calmette-Guérin: Harnessing Trained Immunity for Vaccine Development. Samuel T. Pasco, et al. Cells. 2020 Sep;9(9):2109. PMC7564904, Figure 1
Pathway figure: In vitro Bacillus Calmette-Guérin (BCG) training
